3-diazoavenalumate + NADPH + H(+) = avenalumate + N2 + NADP(+)
Rhea reaction RHEA:79947

Participants:
- 3-diazoavenalumate: CHEBI:229670; formula C11H7N2O3, charge -1; SMILES [N-]=[N+]=C1C=C(/C=C/C=C/C(=O)[O-])C=CC1=O
- NADPH [NADPH(4−)]: CHEBI:57783; formula C21H26N7O17P3, charge -4; SMILES NC(=O)C1=CN([C@@H]2O[C@H](COP(=O)([O-])OP(=O)([O-])OC[C@H]3O[C@@H](n4cnc5c(N)ncnc54)[C@H](OP(=O)([O-])[O-])[C@@H]3O)[C@@H](O)[C@H]2O)C=CC1
- H(+) [hydron]: CHEBI:15378; formula H, charge 1; SMILES [H+]
- avenalumate: CHEBI:231422; formula C11H9O3, charge -1; SMILES O=C([O-])/C=C/C=C/c1ccc(O)cc1
- N2 [dinitrogen]: CHEBI:17997; formula N2, charge 0; SMILES N#N
- NADP(+) [NADP(3−)]: CHEBI:58349; formula C21H25N7O17P3, charge -3; SMILES NC(=O)c1ccc[n+]([C@@H]2O[C@H](COP(=O)([O-])OP(=O)([O-])OC[C@H]3O[C@@H](n4cnc5c(N)ncnc54)[C@H](OP(=O)([O-])[O-])[C@@H]3O)[C@@H](O)[C@H]2O)c1
Reaction SMILES (left to right): [N-]=[N+]=C1C=C(/C=C/C=C/C(=O)[O-])C=CC1=O.NC(=O)C1=CN([C@@H]2O[C@H](COP(=O)([O-])OP(=O)([O-])OC[C@H]3O[C@@H](N4C=NC5=C4N=CN=C5N)[C@H](OP(=O)([O-])[O-])[C@@H]3O)[C@@H](O)[C@H]2O)C=CC1.[H+]>>O=C([O-])/C=C/C=C/C1=CC=C(O)C=C1.N#N.NC(=O)C1=CC=C[N+]([C@@H]2O[C@H](COP(=O)([O-])OP(=O)([O-])OC[C@H]3O[C@@H](N4C=NC5=C4N=CN=C5N)[C@H](OP(=O)([O-])[O-])[C@@H]3O)[C@@H](O)[C@H]2O)=C1
Status: approved, chemically balanced.
Cross-references: MetaCyc RXN-24102

Enzymes curated in Swiss-Prot (1 proteins, 1 organisms):
- Streptomyces sp: avaA7, 3-diazoavenalumate denitrifying reductase (P0DXD9; physiological direction left-to-right; experimental; PMID:36115045)

Literature: PMID:36115045
